Organism: Salmonella paratyphi B (strain ATCC BAA-1250 / SPB7)

Member: Bifunctional protein GlmU, gene glmU (SPAB_04803), UniProt A9MXA3, EC 2.7.7.23, 2.3.1.157
  alpha-D-glucosamine 1-phosphate + acetyl-CoA = N-acetyl-alpha-D-glucosamine 1-phosphate + CoA + H(+) [RHEA:13725]
  N-acetyl-alpha-D-glucosamine 1-phosphate + UTP + H(+) = UDP-N-acetyl-alpha-D-glucosamine + diphosphate [RHEA:13509]
  Cofactors: Mg(2+)
  Location: Cytoplasm
  Function: Catalyzes the last two sequential reactions in the de novo biosynthetic pathway for UDP-N-acetylglucosamine (UDP-GlcNAc). The C-terminal domain catalyzes the transfer of acetyl group from acetyl coenzyme A to glucosamine-1-phosphate (GlcN-1-P) to produce N-acetylglucosamine-1-phosphate (GlcNAc-1-P), which is converted into UDP-GlcNAc by the transfer of uridine 5-monophosphate (from uridine 5-triphosphate), a reaction catalyzed by the N-terminal domain.
  Evidence for the pathway: by sequence model

Pathway: LPS lipid A biosynthesis (bacterial outer membrane biogenesis) in Salmonella paratyphi B (strain ATCC BAA-1250 / SPB7).
